L-proline biosynthesis in Plasmodium chabaudi chabaudi

Class: Amino-acid biosynthesis

Sub-pathway: L-glutamate 5-semialdehyde from L-ornithine
Step 1 of 1: Ornithine aminotransferase, gene OAT, UniProt Q4XWV5, EC 2.6.1.13
  a 2-oxocarboxylate + L-ornithine = L-glutamate 5-semialdehyde + an L-alpha-amino acid [RHEA:13877]
  L-ornithine + 2-oxoglutarate => L-glutamate 5-semialdehyde + L-glutamate [RHEA:25160]
  Cofactors: pyridoxal 5'-phosphate
  Regulation: Unlike for mammalian OATs, activity is increased by TRX1-mediated reduction of the disulfide bond between Cys-154 and Cys-163. Binding to TRX1 may also induce conformational changes that facilitate substrate binding.
  Location: Cytoplasm
  Function: Catalyzes the transamination of alpha-ketoglutarate with ornithine or N-acetylornithine and of glutamate-5-semialdehyde with glutamate and alanine.
  Evidence for the pathway: by similarity
